YdcR regulon
Burkholderia vietnamiensis G4, RegPrecise 3

Regulator family: GntR/MocR
Regulator locus tag: Bcep1808_5040
Regulog: YdcR - Burkholderia
Regulator type: Transcription factor
Size: 3 genes in 2 operons
Method: comparative genomics reconstruction; positions are relative to the first gene's start codon

Regulated operons:
- PF11174. Site: GCGTGCTGCGCTAAA-(9)-AACTGCTTCTTTTTC at -94 (score 6.2). Genes: PF11174 (Bcep1808_4100): Protein of unknown function DUF2970.
- cysI-COG3749. Site: CACTGCTACGCTCGT-(9)-GTCTGCTGCTTTAAC at -105 (score 7.4). Genes: cysI (Bcep1808_6068): Sulfite reductase [NADPH] hemoprotein beta-component (EC 1.8.1.2); COG3749 (Bcep1808_6067): Oxidoreductase probably involved in sulfite reduction.
